Regulon: YdcR regulon
Species: Proteus mirabilis HI4320
Database: RegPrecise 3
Regulator family: GntR/MocR
Regulator locus tag: PMI1433
Regulog: YdcR - Enterobacteriales
Regulator type: Transcription factor
Size: 2 genes in 1 operons
Method: comparative genomics reconstruction; positions are relative to the first gene's start codon

Regulated operons:
- PF01654-PF02322. Site: AACTGTTATAGTCGT-(9)-TATTGTCACTATTAT at -129 (score 7.9). Genes: PF01654 (PMI1434): Cytochrome d ubiquinol oxidase subunit I (EC 1.10.3.-); PF02322 (PMI1435): Cytochrome d ubiquinol oxidase subunit II (EC 1.10.3.-).
